Tetrachlorodibenzodioxin
Phalacrocorax carbo, Comparative Toxicogenomics Database, MeSH D013749

Tetrachlorodibenzodioxin results in increased expression of mRNA:
- CYP1A4, CYP1A5 (PMID 16509360)

Tetrachlorodibenzodioxin results in decreased expression of mRNA:
- SOD1 (PMID 16509360)

Interactions in context:
- AHR1 protein promotes the reaction [Tetrachlorodibenzodioxin results in increased expression of CYP1A5 mRNA] (PMID 18948129)
- Tetrachlorodibenzodioxin promotes the reaction [[AHR1 protein binds to ARNT protein] which binds to CYP1A5 promoter] (PMID 18948129)
- AHR2 protein promotes the reaction [Tetrachlorodibenzodioxin results in increased expression of CYP1A5 mRNA] (PMID 18948129)
- Tetrachlorodibenzodioxin results in increased expression of and results in increased activity of CYP1A1 protein (PMID 15952365)
